Organism: Vibrio shilonii AK1
Source: RegPrecise 3
Regulator type: Transcription factor
Regulation mode: repressor
Size: 4 genes in 1 operons
Method: comparative genomics reconstruction; positions are relative to the first gene's start codon

Regulated operons:
Operon xdhA-xdhB-xdhC-guaD
  Sites: AGTTGACCTCTTGGTCAAAT at -86 (score 4.9); TATTGACCCAAAGGTCAGAA at -58 (score 6)
  xdhA (VSAK1_25090): Xanthine dehydrogenase, iron-sulfur cluster and FAD-binding subunit A (1.17.1.4)
  xdhB (VSAK1_25085): Xanthine dehydrogenase, molybdenum binding subunit (EC 1.17.1.4)
  xdhC (VSAK1_25080): XdhC protein (assists in molybdopterin insertion into xanthine dehydrogenase)
  guaD (VSAK1_25075): Guanine deaminase (EC 3.5.4.3)

Regulon: RutR regulon
Biological process: Pyrimidine utilization
Effector: Uracil
Regulator family: TetR
Regulator locus tag: VSAK1_24915
Regulog: RutR - Vibrionales
